A mathematical model

Component Concentrations
  values: HCO3_int = 26 mM, HCO3_ext = 1 mM, Cl_int = 29 mM, Cl_ext = 114 mM
  d(HCO3_int)/dtime = 0
  d(HCO3_ext)/dtime = 1
  d(Cl_int)/dtime = 0
  d(Cl_ext)/dtime = 0
Component AE1
  values: K_HCO3_ext = 198 mM, K_HCO3_int = 198 mM, K_Cl_ext = 50 mM, K_Cl_int = 50 mM, P_HCO3_ext = 1247 per s, P_HCO3_int = 135 per s, P_Cl_ext = 562 per s, P_Cl_int = 61 per s, x_Tmax = 1 mM, K_I = 172 mM
  x_T = x_Tmax / (1 + HCO3_int / K_I)
  beta_ext = HCO3_ext / K_HCO3_ext
  beta_int = HCO3_int / K_HCO3_int
  gamma_ext = Cl_ext / K_Cl_ext
  gamma_int = Cl_int / K_Cl_int
  sigma = (1 + beta_ext + gamma_ext) * (P_HCO3_int * beta_int + P_Cl_int * gamma_int) + (1 + beta_int + gamma_int) * (P_HCO3_ext * beta_ext + P_Cl_ext * gamma_ext)
  J_AE1_HCO3 = x_T / sigma * (P_HCO3_int * beta_int * P_Cl_ext * gamma_ext - P_HCO3_ext * beta_ext * P_Cl_int * gamma_int)
  J_AE1_Cl = -J_AE1_HCO3
  x_ext = x_T * (P_HCO3_int * beta_int + P_Cl_int * gamma_int) / sigma
  x_int = x_T * (P_HCO3_ext * beta_ext + P_Cl_ext * gamma_ext) / sigma
  J_HCO3_influx = x_T / sigma * P_HCO3_ext * beta_ext * (P_HCO3_int * beta_int + P_Cl_int * gamma_int)
  J_Cl_influx = x_T / sigma * P_Cl_ext * gamma_ext * (P_HCO3_int * beta_int + P_Cl_int * gamma_int)
  Jo_bm = (1 / x_T * (1 / P_HCO3_ext + 1 / P_HCO3_int + K_HCO3_int / (P_HCO3_int * HCO3_int)))^(-1)
  Ji_bm = (1 / x_T * (1 / P_HCO3_ext + 1 / P_HCO3_int + K_HCO3_ext / (P_HCO3_ext * HCO3_ext)))^(-1)
  Js_bm = (1 / x_T * (1 / P_HCO3_ext + 1 / P_HCO3_int))^(-1)
  Jo_cm = (1 / x_T * (1 / P_Cl_ext + 1 / P_Cl_int + K_Cl_int / (P_Cl_int * Cl_int)))^(-1)
  Ji_cm = (1 / x_T * (1 / P_Cl_ext + 1 / P_Cl_int + K_Cl_ext / (P_Cl_ext * Cl_ext)))^(-1)
  Js_cm = (1 / x_T * (1 / P_Cl_ext + 1 / P_Cl_int))^(-1)

This is Weinstein_2000_AE1 (CellML model).

Publication: PMID 10894785

This is the CellML description of the Weinstein 2000 quantitative model of AE1 (Cl/HCO3 exchanger)
renal ion transport kidney medullary collecting duct